MNXR164857: reaction in the MetaNetX namespace

Reaction: 4 malonyl-[PedD acyl-carrier protein] + a holo [PedF polyketide synthase] + 2 S-adenosyl-L-methionine + 5 H(+) + glycine + ATP + 4 NADPH + a 2-[(2R,5R,6R)-2-hydroxy-5,6-dimethyl-4-methylideneoxan-2-yl]acetyl-[PedI polyketide synthase] = 4 a holo [PedD acyl-carrier protein] + a holo [PedI polyketide synthase] + 2 S-adenosyl-L-homocysteine + diphosphate + 4 CO2 + 4 NADP(+) + AMP + a (3S)-3-hydroxy-4-[(4R,6S)-4-hydroxy-6-({2-[(2R,5R,6R)-2-hydroxy-5,6-dimethyl-4-methylideneoxan-2-yl]acetamido}methyl)-3,3-dimethyloxan-2-yl]butanoyl-[PedF polyketide synthase] + H2O
Mass and charge balanced.
EC numbers: 2.3.1.M81

The same reaction in each source database:
- MetaCyc RXN-20497: a 2-[(2R,5R,6R)-2-hydroxy-5,6-dimethyl-4-methylideneoxan-2-yl]acetyl-[PedI polyketide synthase] + 4 malonyl-[PedD acyl-carrier protein] + a holo [PedF polyketide synthase] + 2 S-adenosyl-L-methionine + 4 NADPH + ATP + glycine + 5 H+ => a (3S)-3-hydroxy-4-[(4R,6S)-4-hydroxy-6-({2-[(2R,5R,6R)-2-hydroxy-5,6-dimethyl-4-methylideneoxan-2-yl]acetamido}methyl)-3,3-dimethyloxan-2-yl]butanoyl-[PedF polyketide synthase] + a holo [PedI polyketide synthase] + 4 a holo [PedD acyl-carrier protein] + 4 CO2 + 2 S-adenosyl-L-homocysteine + H2O + 4 NADP+ + AMP + diphosphate
